# acyl-CoA:glycerone-phosphate O-acyltransferase
KEGG reaction R01013

## Equation
Acyl-CoA + Glycerone phosphate <=> CoA + Acylglycerone phosphate

## Compounds
* CoA (C00010, C21H36N7O16P3S)
* Acyl-CoA (C00040, C22H35N7O17P3SR)
* Glycerone phosphate (C00111, C3H7O6P)
* Acylglycerone phosphate (C03372, C4H6O7PR)

## Substrate-product pairs
* CoA / Acyl-CoA (RC00004)
* Glycerone phosphate / Acylglycerone phosphate (RC00041)

## Pathways
* Glycerophospholipid metabolism (map00564)

## Enzymes
* glycerone-phosphate O-acyltransferase (EC 2.3.1.42)

## Orthologs
* glyceronephosphate O-acyltransferase (GNPAT, K00649): human GNPAT

## Cross-references
* RHEA: 17660
